Pathway figure: Positive Feedback Regulation of Proliferation in Vascular Smooth Muscle Cells Stimulated by Lipopolysaccharide Is Mediated through the TLR 4/Rac1/Akt Pathway
Paper: Positive Feedback Regulation of Proliferation in Vascular Smooth Muscle Cells Stimulated by Lipopolysaccharide Is Mediated through the TLR 4/Rac1/Akt Pathway. Dehua Jiang, et al. PLoS One. 2014;9(3):e92398. PMC3965409, F6
Text mining of the figure suggests these Homo sapiens genes: CD14, TLR4, RAC1, MYD88, TRIO
Text mining of the figure suggests these Mus musculus genes: Cd14, Rac1, Myd88, Trio

Caption: (The dotted line means TLR4 may activate other molecules such as IRAK, MYD88, and then activating PI3K).
